Left side:
- dUTP [dUTP(4−)] (outside): CHEBI:61555; formula C9H11N2O14P3, charge -4; SMILES O=c1ccn([C@H]2C[C@H](O)[C@@H](COP(=O)([O-])OP(=O)([O-])OP(=O)([O-])[O-])O2)c(=O)[nH]1
- UTP [UTP(4−)] (inside): CHEBI:46398; formula C9H11N2O15P3, charge -4; SMILES O=c1ccn([C@@H]2O[C@H](COP(=O)([O-])OP(=O)([O-])OP(=O)([O-])[O-])[C@@H](O)[C@H]2O)c(=O)[nH]1
Right side:
- dUTP [dUTP(4−)] (inside): CHEBI:61555; formula C9H11N2O14P3, charge -4; SMILES O=c1ccn([C@H]2C[C@H](O)[C@@H](COP(=O)([O-])OP(=O)([O-])OP(=O)([O-])[O-])O2)c(=O)[nH]1
- UTP [UTP(4−)] (outside): CHEBI:46398; formula C9H11N2O15P3, charge -4; SMILES O=c1ccn([C@@H]2O[C@H](COP(=O)([O-])OP(=O)([O-])OP(=O)([O-])[O-])[C@@H](O)[C@H]2O)c(=O)[nH]1
Reaction SMILES (left to right): O=C1C=CN([C@H]2C[C@H](O)[C@@H](COP(=O)([O-])OP(=O)([O-])OP(=O)([O-])[O-])O2)C(=O)N1.O=C1C=CN([C@@H]2O[C@H](COP(=O)([O-])OP(=O)([O-])OP(=O)([O-])[O-])[C@@H](O)[C@H]2O)C(=O)N1>>O=C1C=CN([C@H]2C[C@H](O)[C@@H](COP(=O)([O-])OP(=O)([O-])OP(=O)([O-])[O-])O2)C(=O)N1.O=C1C=CN([C@@H]2O[C@H](COP(=O)([O-])OP(=O)([O-])OP(=O)([O-])[O-])[C@@H](O)[C@H]2O)C(=O)N1
Status: approved, transport across a membrane, chemically balanced.

Enzymes curated in Swiss-Prot (3 proteins, 3 organisms):
- Homo sapiens (Human): SLC25A33, Solute carrier family 25 member 33 (Q9BSK2; experimental; PMID:25320081)
- Bos taurus (Bovine): SLC25A33, Solute carrier family 25 member 33 (Q1LZB3; by similarity)
- Mus musculus (Mouse): Slc25a33, Solute carrier family 25 member 33 (Q3TZX3; by similarity)

Literature: PMID:25320081

These participants make up RHEA:73519: dUTP(out) + UTP(in) = dUTP(in) + UTP(out)
